One subsystem of iCstrKCNa01FB23 (BioModels MODEL2304270005), a genome-scale metabolic model of Corynebacterium striatum: 1 reaction and 1 gene.

reaction | equation | compartment | EC | gene rule | PMID
Glycine hydroxymethyltransferase, reversible | L-Serine + 5,6,7,8-Tetrahydrofolate <-> Glycine + H2O + 5,10-Methylenetetrahydrofolate | cytosol | 2.1.2.1 | WP_086891688 | -

Subsystem: Cyanoamino acid metabolism